Relations of Homo sapiens CORT in Comparative Toxicogenomics Database, through Pathway Commons
Gene-to-gene relations here were derived automatically, often by joining two papers through a shared chemical. They need not mean that one gene acts on the other.

CORT is affected by CGP 52608 [PMID 28238834]; aristolochic acid A [PMID 33212167]; benzo[a]pyrene [PMID 30157460]; cobalt dichloride [PMID 19376846]; copper(II) sulfate [PMID 19549813, 19789285]; sunitinib [PMID 31533062].
CORT is in a complex with RORA.